One subsystem of OptFlux repository model iVW583, a genome-scale metabolic model of an organism that the file does not name: 9 reactions and 9 genes.

- ATP + DGLYCERATE => 3PG + ADP in the cytoplasm. glycerate kinase (EC 2.7.1.31), encoded by Contig1391.orf4.
- GLYCOLATE + O2 => GLX + H2O2 in the cytoplasm. (S)-2-hydroxy-acid oxidase (EC 1.1.3.15), encoded by Contig1597.orf1.
- GLYCOLATE + O2 => GLX + H2O2 in the cytoplasm. (S)-2-hydroxy-acid oxidase (EC 1.1.3.15), encoded by Contig1720.orf6.
- ICIT => GLX + SUCC in the cytoplasm. isocitrate lyase (EC 4.1.3.1), encoded by Contig1813.orf4.
- DGLYCERATE + NAD <=> NADH + TARTRONATE in the cytoplasm. 2-hydroxy-3-oxopropionate reductase (EC 1.1.1.60), encoded by Contig1877.orf2.
- ATP + DGLYCERATE => 3PG + ADP in the cytoplasm. glycerate kinase (EC 2.7.1.31), encoded by Contig1877.orf9.
- FTHF => FOR + THF in the cytoplasm. formyltetrahydrofolate deformylase (EC 3.5.1.10), encoded by Contig1941.orf6.
- HYDROXYAKG => GLX + PYR in the cytoplasm. 4-hydroxy-2-oxoglutarate aldolase (EC 4.1.3.16), encoded by Contig1925.orf2.
- ATP + COA + MAL <=> ADP + MALLCOA + PI in the cytoplasm. malate-CoA ligase (EC 6.2.1.9), encoded by Contig1643.orf2.

Subsystem: Glyoxylate and dicarboxylate metabolism